# BI6F
KEGG glycan G00260
Also called: (Gal)2 (GlcNAc)4 (LFuc)1 (Man)3

[Properties]
Mass: 1787.7
Composition: (Gal)2 (GlcNAc)4 (LFuc)1 (Man)3

[Cross-references]
CCSD
1758 1794 1795 1796 1798 2879 3840 3869 4218 4382 4390 4564 4565 4566 4568 4571 4981 6872 6873 6874 6875 6876 6877 6878 6879 6881 6884 7043 7044 7048 7050 7052 7053 7054 7055 7056 7057 7058 7059 7060 7061 7062 7063 7064 7065 7066 7067 7068 7069 7070 7071 7073 7074 7075 7076 7077 7078 7079 7084 7131 8259 8278 8793 9813 9927 11705 13377 13833 14526 14718 16518 18517 18564 18765 18794 18797 19100 20473 20531 20538 20596 20647 20794 20927 20978 20984 21407 21661 21680 22277 22693 23247 23793 25109 25341 25426 25686 26147 26238 26657 28331 28849 29133 29547 29612 29849 30046 31154 31875 32299 33753 33798 34789 34916 35750 35752 35776 36029 36435 37012 37139 37709 38270 40537 40701 41796 41961 42417 42782 42857 44209 44210 44215 44299 44605 44701 44709 45040 46259 46363 46603 46647 46820 47560 49234 49522 50132 50806
GlyTouCan: G00998NI
JCGGDB: JCGG-STR007975

[References]
Nimtz M et al. Carbohydrate structures of a human tissue plasminogen activator variant expressed in recombinant Chinese hamster ovary cells. FEBS Lett 271:14-8 (1990) PMID:2226797
Katoh H et al. The structure of the asparagine-linked sugar chains of bovine brain ribonuclease. Carbohydr Res 195:273-93 (1990) PMID:2331705
Mizuochi T et al. Structural changes in the oligosaccharide chains of IgG in autoimmune MRL/Mp-lpr/lpr mice. J Immunol 145:1794-8 (1990) PMID:2391420
Seok JS et al. Structures of the N-linked sugar chains in PAS-7 glycoprotein sharing the same protein core with PAS-6 glycoprotein from the bovine milk fat globule membrane. Biosci Biotechnol Biochem 65:901-12 (2001) PMID:11388471
Wuttke M et al. Structural characterization of human recombinant and bone-derived bone sialoprotein. Functional implications for cell attachment and hydroxyapatite binding. J Biol Chem 276:36839-48 (2001) PMID:11459848
Saba JA et al. A study of immunoglobulin G glycosylation in monoclonal and polyclonal species by electrospray and matrix-assisted laser desorption/ionization mass spectrometry. Anal Biochem 305:16-31 (2002) PMID:12018942
Oda Y et al. A new fungal lectin recognizing alpha(1-6)-linked fucose in the N-glycan. J Biol Chem 278:32439-47 (2003) PMID:12788923
Takahashi N et al. Comparative structural study of the N-linked oligosaccharides of human normal and pathological immunoglobulin G. Biochemistry 26:1137-44 (1987) PMID:3567160
Endo T et al. Glycosylation of the variable region of immunoglobulin G--site specific maturation of the sugar chains. Mol Immunol 32:931-40 (1995) PMID:7476998
